DRICH1 (Homo sapiens): relations recorded in Comparative Toxicogenomics Database

DRICH1 is affected by benzo[a]pyrene [PMID 27901495]; crotonaldehyde [PMID 20471460]; silicon dioxide [PMID 25895662].